conhydrinone (cpd34196) in ModelSEED biochemistry

formula C8H16NO, charge 1, mass 142.22; SMILES CCC(=O)C1CCCC[NH2+]1; InChIKey FDOBDBWYWMTMKT-UHFFFAOYSA-O

MetaCyc CPD-14512

Formed in:
- O2 + gamma-Coniceine + Donor-H2 <=> H2O + Acceptor + conhydrinone (rxn44653)
- Acceptor + (+)-conhydrine <=> Donor-H2 + conhydrinone (rxn47289)